A7VMS6
Organism: Mus musculus

Ligands in cell-cell communication lists:
Erbb2 (Receptor tyrosine-protein kinase erbB-2): listed by OmniPath ligrecextra; PMID 10593938
Klrd1 (Natural killer cells antigen CD94): listed by OmniPath ligrecextra; PMID 9405670, 16189514, 8046333, 18083576, 18448674, 18332182